Ccnb1ip1 (MGI:MGI:2685134)
Organism: Mus musculus
Type: Gene Ontology causal activity model

Annotated activities:
- Ccnb1ip1 acts causally upstream of or within spermatid development (occurs in spermatid) [mutant phenotype: PMID 17784788]
- Ccnb1ip1 acts causally upstream of or within blastocyst formation [mutant phenotype: PMID 17784788]
- Ccnb1ip1 acts causally upstream of or within chiasma assembly (occurs in spermatocyte; occurs in testis) [mutant phenotype: PMID 17784788]
- Ccnb1ip1 has ubiquitin protein ligase activity [author statement supported by traceable reference: PMID 24390283]
Other statements:
- Ccnb1ip1 (located in condensed nuclear chromosome (part of spermatocyte)) [direct assay: PMID 24891606]